Relations of Homo sapiens RUFY2 in Comparative Toxicogenomics Database, through Pathway Commons
This database curates links between chemicals and genes. Its gene-to-gene pairs are inferred by rule, often only because both genes are linked to the same chemical, so the cited papers may not show a direct effect.

RUFY2 has its expression controlled by NOG [PMID 27188386].
RUFY2 is affected by Arsenic [PMID 25304211]; Lactic Acid [PMID 30851411]; Vitamin E [PMID 19244175]; acrolein [PMID 32699268]; aflatoxin B1 [PMID 30157460]; all-trans-retinoic acid [PMID 23724009]; alpha-pinene [PMID 32699268]; aristolochic acid A [PMID 33212167]; bisphenol A [PMID 31601247]; butanal [PMID 26079696]; cadmium atom [PMID 35301059]; cadmium dichloride [PMID 26472689]; dorsomorphin [PMID 27188386]; doxorubicin [PMID 29803840]; ethyl methanesulfonate [PMID 23649840]; formaldehyde [PMID 20655997, 23649840]; geldanamycin [PMID 26705709]; leflunomide [PMID 28988120]; methotrexate [PMID 24449571]; methyl methanesulfonate [PMID 23649840, 26011545]; methylmercury chloride [PMID 23179753, 27188386, 28001369]; ozone [PMID 32699268]; paracetamol [PMID 21420995]; phenylmercury acetate [PMID 26272509, 27188386]; thimerosal [PMID 27188386].
RUFY2 is affected by trichostatin A [PMID 24935251]; urethane [PMID 28818685]; valproic acid [PMID 23179753, 24383497, 27188386, 28001369]; volatile organic compound [PMID 32699268].